Graphical summary of expression profiling of human lymphoblastoid cells derived from an SS patient
Expression Profiling Identifies TWIST2 Target Genes in Setleis Syndrome Patient Fibroblast and Lymphoblast Cells . Noe E. Crespo, et al. Int J Environ Res Public Health. 2021 Feb;18(4):1997. PMC7922891, F10

Graphical summary of expression profiling of human lymphoblastoid cells derived from an SS patient. Many of the processes affected in these types of cells are essential for lymphocyte differentiation and formation, homeostasis, cell survival and B Cell receptor signaling. Includes all entities with p < 0.05 and z score ≥ 2 for diseases, functions and upstream regulators. Orange entities repre-sent activated nodes with z score ≥ 2, while blue entities represent inhibited nodes with z score ≤ −2. Vertical ellipses represent transmembrane receptors, horizontal ellipses = transcription regulators, rectangular bar = ligand-dependent nuclear receptor, squares = cytokines or growth factors, octagons = function, crosses = disease, squeezed rectangle = ca-nonical pathway and circles = other.

Possible Homo sapiens genes, matched automatically to the figure's text: IL15RA, SELP, BIN2, KLF3, ESR1
